Type: complex
Organism: Homo sapiens

Curated causal relations that act on it:
1. ECM (stimulus) up-regulates [this complex].
  Evidence (PMID 30889378; Homo sapiens): Upon binding to the extracellular matrix (ECM), the integrins organize the cytoskeleton and activate intracellular signaling, regulating complex cellular behaviors, including survival, proliferation, migration, and various cell fate transitions
2. Kindlin (protein family: FERMT3, FERMT2, FERMT1) up-regulates the activity of [this complex] by binding.
  Evidence (PMID 29544897; Homo sapiens): Kindlins bind with β-integrin cytoplasmic tails and execute broad biological functions including directed cell migration, proliferation, differentiation and survival.
3. TLN1 (Talin-1) up-regulates the activity of [this complex] by binding.
  Evidence (PMID 19118207; Mus musculus, blood platelet): Over the past 10 years, the binding of talin to the cytoplasmic tail of integrin-β subunits has been established to have a key role in integrin activation. Binding of the phosphotyrosinebinding (PTB)-domain-like subdomain of the protein 4.1, ezrin, radixin, moesin (FERM) domain of talin to the conserved WxxxNP(I/L)Y motif of the β-integrin tail permits additional weaker interactions between talin and the membrane-proximal region of the tail that trigger integrin activation, probably through the disruption of inhibitory interactions between α- and β-subunit cytoplasmic tails.
4. DOK1 (Docking protein 1) down-regulates the activity of [this complex] by binding.
  Evidence (PMID 19118207; Homo sapiens): Integrins also bind to many PTBdomain-containing proteins (Calderwood et al., 2003) – including Dok1 and integrincytoplasmic-domain-associated protein 1 (ICAP1) – and these can compete with talin for binding to integrin and so can impair activation
5. ITGB1BP1 (Integrin beta-1-binding protein 1) down-regulates the activity of [this complex] by binding.
  Evidence (PMID 19118207; Homo sapiens): Integrins also bind to many PTBdomain-containing proteins (Calderwood et al., 2003) – including Dok1 and integrincytoplasmic-domain-associated protein 1 (ICAP1) – and these can compete with talin for binding to integrin and so can impair activation
6. ITGA4 (Integrin alpha-4) is a component of [this complex].
  Evidence (PMID 16988024): Integrins are one of the major families of cell adhesion receptors (Humphries, 2000; Hynes, 2002). All integrins are non-covalently-linked, heterodimeric molecules containing an α and a β subunit. Both subunits are type I transmembrane proteins, containing large extracellular domains and mostly short cytoplasmic domains (Springer and Wang, 2004; Arnaout et al., 2005). Mammalian genomes contain 18 α subunit and 8 β subunit genes, and to date 24 different α,β combinations have been identified at the protein level. Although some subunits only appear in a single heterodimer, twelve integrins contain the β1 subunit, and five contain αV.
7. ITGB7 (Integrin beta-7) is a component of [this complex].
  Evidence (PMID 16988024): Integrins are one of the major families of cell adhesion receptors (Humphries, 2000; Hynes, 2002). All integrins are non-covalently-linked, heterodimeric molecules containing an α and a β subunit. Both subunits are type I transmembrane proteins, containing large extracellular domains and mostly short cytoplasmic domains (Springer and Wang, 2004; Arnaout et al., 2005). Mammalian genomes contain 18 α subunit and 8 β subunit genes, and to date 24 different α,β combinations have been identified at the protein level. Although some subunits only appear in a single heterodimer, twelve integrins contain the β1 subunit, and five contain αV.

Regulated entity: A4/b7 integrin
Identifier: SIGNOR-C187
Members: ITGA4, ITGB7